Organism: Sulfobacillus thermosulfidooxidans (strain DSM 9293 / VKM B-1269 / AT-1)

Member: 2-dehydro-3-deoxy-L-rhamnonate dehydrogenase (NAD(+)), gene Sulth_3557, UniProt P0DOW0, EC 1.1.1.401
  2-dehydro-3-deoxy-L-rhamnonate + NAD(+) = 2,4-didehydro-3-deoxy-L-rhamnonate + NADH + H(+) [RHEA:36499] PMID:25617114
  Cofactors: Zn(2+)
  Evidence for the pathway: curator inference (PMID:25617114)

Pathway: L-rhamnose degradation (carbohydrate degradation) in Sulfobacillus thermosulfidooxidans (strain DSM 9293 / VKM B-1269 / AT-1).
